RHEA:74287: Kdo2-lipid IVA palmitoleoyltransferase

Enzyme classification: EC 2.3.1.242, Kdo2-lipid IVA palmitoleoyltransferase
Equation: an alpha-Kdo-(2->4)-alpha-Kdo-(2->6)-lipid IVA + a fatty acyl-[ACP] = an acyl-alpha-Kdo-(2->4)-alpha-Kdo-(2->6)-lipid IVA + holo-[ACP]
Participants:
- an alpha-Kdo-(2->4)-alpha-Kdo-(2->6)-lipid IVA [a (Kdo)2-lipid IVA(6−)]: CHEBI:176429; formula C40H56N2O37P2R4, charge -6; SMILES *[C@@H](O)CC(=O)N[C@H]1[C@H](OC[C@H]2O[C@H](OP(=O)([O-])[O-])[C@H](NC(=O)C[C@@H](*)O)[C@@H](OC(=O)C[C@@H](*)O)[C@@H]2O)O[C@H](CO[C@]2(C(=O)[O-])C[C@@H](O[C@]3(C(=O)[O-])C[C@@H](O)[C@@H](O)[C@@H]([C@H](O)CO)O3)[C@@H](O)[C@@H]([C@H](O)CO)O2)[C@@H](OP(=O)([O-])[O-])[C@@H]1OC(=O)C[C@@H](*)O
- a fatty acyl-[ACP]: GENERIC:14125; reactive part O-(S-fatty acylpantetheine-4'-phosphoryl)-L-serine residue (CHEBI:138651)
- an acyl-alpha-Kdo-(2->4)-alpha-Kdo-(2->6)-lipid IVA [an acyl-α-Kdo-(2→4)-α-Kdo-(2→6)-lipid IVA(6−)]: CHEBI:193149; formula C41H55N2O38P2R5, charge -6; SMILES *C(=O)O[C@H](*)CC(=O)N[C@H]1[C@H](OC[C@H]2O[C@H](OP(=O)([O-])[O-])[C@H](NC(=O)C[C@@H](*)O)[C@@H](OC(=O)C[C@@H](*)O)[C@@H]2O)O[C@H](CO[C@]2(C(=O)[O-])C[C@@H](O[C@]3(C(=O)[O-])C[C@@H](O)[C@@H](O)[C@@H]([C@H](O)CO)O3)[C@@H](O)[C@@H]([C@H](O)CO)O2)[C@@H](OP(=O)([O-])[O-])[C@@H]1OC(=O)C[C@@H](*)O
- holo-[ACP]: GENERIC:9685; reactive part O-(pantetheine-4'-phosphoryl)-L-serine residue (CHEBI:64479)
Reaction SMILES (left to right): *[C@@H](O)CC(=O)N[C@H]1[C@H](OC[C@H]2O[C@H](OP(=O)([O-])[O-])[C@H](NC(=O)C[C@@H](*)O)[C@@H](OC(=O)C[C@@H](*)O)[C@@H]2O)O[C@H](CO[C@]2(C(=O)[O-])C[C@@H](O[C@]3(C(=O)[O-])C[C@@H](O)[C@@H](O)[C@@H]([C@H](O)CO)O3)[C@@H](O)[C@@H]([C@H](O)CO)O2)[C@@H](OP(=O)([O-])[O-])[C@@H]1OC(=O)C[C@@H](*)O.*N[C@@H](COP(=O)([O-])OCC(C)(C)[C@@H](O)C(=O)NCCC(=O)NCCSC(*)=O)C(*)=O>>*C(=O)O[C@H](*)CC(=O)N[C@H]1[C@H](OC[C@H]2O[C@H](OP(=O)([O-])[O-])[C@H](NC(=O)C[C@@H](*)O)[C@@H](OC(=O)C[C@@H](*)O)[C@@H]2O)O[C@H](CO[C@]2(C(=O)[O-])C[C@@H](O[C@]3(C(=O)[O-])C[C@@H](O)[C@@H](O)[C@@]([H])([C@H](O)CO)O3)[C@@H](O)[C@@]([H])([C@H](O)CO)O2)[C@@H](OP(=O)([O-])[O-])[C@@H]1OC(=O)C[C@@H](*)O.*N[C@@H](COP(=O)([O-])OCC(C)(C)[C@@H](O)C(=O)NCCC(=O)NCCS)C(*)=O
Status: approved, chemically balanced.
General form of 1 reaction(s):
- (9Z)-hexadecenoyl-[ACP] + alpha-Kdo-(2->4)-alpha-Kdo-(2->6)-lipid IVA (E. coli) = (9Z)-hexadecenoyl-(Kdo)2-lipid IVA (E. coli) + holo-[ACP] (RHEA:44012)

Enzymes curated in Swiss-Prot (1 proteins, 1 organisms):
- Shigella flexneri: lpxP, Lipid A biosynthesis acyltransferase (P0ACV3; by sequence model)

Literature: PMID:10092655, PMID:11830594
